Relations of Homo sapiens ASRGL1 in PathBank, through Pathway Commons
The pairs below are inferred automatically from reactions and complexes. Any citations are for those, not for the pair itself.

ASRGL1 catalyses a step that follows the step catalysed by ADA; AMPD1; CTH; DCTD; FTCD; GDA; GMPR; GNPDA1; GOT2; MAOA; PAICS; UPB1.
ASRGL1 catalyses a step that precedes the step catalysed by ADA; AMPD1; FTCD; GMPR [PMID 19839645]; GMPS; GOT2 [PMID 6930651, 11984834]; PAICS [PMID 2183217, 2253271, 17224163, 18388293, 19839645, 22861376 and 2 more]; UPB1.